CpG islands
Signalling relations curated in SPIKE. Organism: Homo sapiens.
DNA regions >500 bp with a GC content >55% and observed CpG/expected CpG of 0.65 were more likely to be the true CpG islands associated with the 5' regions of genes. CpG islands are characterized by CpG dinucleotide content of at least 60% of that which would be statistically expected (~4-6%), whereas the rest of the genome has much lower CpG frequency (~1%), a phenomenon called CG suppression. Unlike CpG sites in the coding region of a gene, in most instances, the CpG sites in the CpG islands of promoters are unmethylated if genes are expressed. This observation led to the speculation that methylation of CpG sites in the promoter of a gene may inhibit the expression of a gene. Methylation is central to imprinting alongside histone modifications.

- Upstream: DNMT1 inhibits (-) CpG islands by methylation [Cedar 2009, PMID 19308066]
- Interacts with: RNA polymerase II (CHIP) [PMID 17632051, 19308066]